CYP8B1 (cytochrome P450, family 8, subfamily B, polypeptide 1)
Signalling relations curated in SPIKE. Organism: Homo sapiens.

- Upstream: HNF4A regulates (effect not stated) CYP8B1 by transcription regulation [Zhang 2001, PMID 11535594] [Ho Sui 2005, PMID 15933209]